3 reactions in ModelSEED biochemistry, ordered through shared intermediates.

1. asparagine-keto acid aminotransferase (rxn17651): L-Asparagine + 2-Oxo-carboxylates <=> 2-Oxosuccinamate + Amino-Acids-20. EC 2.6.1.14
2. 2-oxosuccinamate amidohydrolase (rxn00254): H2O + 2-Oxosuccinamate => NH3 + Oxaloacetate. EC 3.5.1.-, 3.5.1.3; dG'0 -5.5 +/- 0.7 kcal/mol (eQuilibrator)
3. RXN-6561.c (rxn24176): 2-Oxosuccinamate + Donor-H2 <=> 2-hydroxysuccinamate + Acceptor

The MetaCyc pathway above is L-asparagine degradation II.
Classes: L-asparagine Degradation; Proteinogenic Amino Acid Degradation; Amino Acid Degradation; Degradation/Utilization/Assimilation